Pathway figure: eCB pathways involved in obesity-/HFD-associated CKD
Paper: Obesity-Related CKD: When Kidneys Get the Munchies. Peter F. Mount, et al. J Am Soc Nephrol. 2017 Dec;28(12):3429-3432. PMC5698082, Figure 1

Caption: eCB pathways involved in obesity-/HFD-associated CKD. Obesity/HFD upregulates the eCB tone via CB1R and CB2R found in the brain/central nervous system (CNS), peripheral tissues, and various cells of the kidneys. In the renal PTCs, obesity-induced lipotoxicity is modulated by the CB1R-coupled α-subunit of heterotrimeric Gi/o protein (Gαi/o)-protein kinase A (PKA) axis, which mediates the downstream activation of the liver kinase B1 (LKB1)/AMPK/ACC signaling pathway; this decreases fatty acid β-oxidation and increases inflammation and fibrosis, resulting in CKD. The CB1R in the peripheral tissues increases hepatic de novo fatty acid synthesis and obesity-induced metabolic and hormonal abnormalities, whereas the CB1R in the brain increases appetite, leptin, obesity, and insulin resistance, which contribute to the development of CKD. Although the CB2R is found in all of these tissues, its role is still unclear. The pathway discussed by Udi et al. in this issue of the Journal of the American Society of Nephrology has been highlighted in yellow. ACC, acetyl-CoA carboxylase; AMPK, AMP-activated protein kinase; eCB, endocannabinoid.
